A KEGG ortholog group

Diseases:
- Autosomal recessive intellectual developmental disorder (H00768)

Functional classification:
- KEGG Orthology (KO) > Brite Hierarchies > Protein families: genetic information processing > Ubiquitin system
- Ubiquitin system > Ubiquitin ligases (E3) > Multi subunit type E3 > Cul4 complex > Target recognizing subunit (DCAF)

The ortholog described above: cereblon
KEGG ortholog K11793
Symbol: CRBN

Genes in model organisms:
- Homo sapiens (human): CRBN
- Mus musculus (house mouse): Crbn
- Drosophila melanogaster (fruit fly): ohgt
- Caenorhabditis elegans (nematode): M18.6
- Arabidopsis thaliana (thale cress): AT2G25740
- Rattus norvegicus (rat): Crbn
- Danio rerio (zebrafish): crbn
- Oryza sativa japonica (Japanese rice): 4339355

References:
- Ito T et al. Identification of a primary target of thalidomide teratogenicity. Science 327:1345-50 (2010) doi:10.1126/science.1177319
